Penicillin-binding protein activator LpoA (lpoA, b3147, UniProt P45464)

Organism: Escherichia coli K-12 MG1655
General function: regulation of cell shape
Specific function: Regulator of peptidoglycan synthesis that is essential for the function of penicillin-binding protein 1A (PBP1a). Stimulates transpeptidase activity of PBP1a in vitro.

Gene Ontology:
Function: cell outer membrane; enzyme regulator activity; hydrolase activity, hydrolyzing O-glycosyl compounds; peptidoglycan biosynthetic process; periplasmic side of cell outer membrane; periplasmic space; regulation of catalytic activity; regulation of cell shape